MNXR150965: 5-valerolactone lactonohydrolase

Reaction: H(+) + 5-hydroxypentanoate = 5-valerolactone + H2O
Mass and charge balanced.
EC numbers: 3.1.1.-

The same reaction in each source database:
- KEGG R10980 (5-valerolactone lactonohydrolase): 5-Valerolactone + H2O <=> 5-Hydroxypentanoate
